Enzyme: 4-amino-4-deoxychorismate mutase
EC 5.4.99.67
Class: Isomerases > Intramolecular transferases > Transferring other groups
Systematic name: 4-amino-4-deoxychorismate pyruvatemutase
Also called: cmlD (gene name); papB (gene name)

Reaction:
4-amino-4-deoxychorismate = 4-amino-4-deoxyprephenate

Reactions in KEGG:
4-Amino-4-deoxychorismate <=> 4-Amino-4-deoxyprephenate (R12491)

Substrates:
4-amino-4-deoxychorismate

Products:
4-amino-4-deoxyprephenate

Comment:
The enzyme, characterized from the bacteria Streptomyces venezuelae and Streptomyces pristinaespiralis, participates in the biosynthesis of the antibiotics chloramphenicol and pristinamycin IA, respectively. cf. EC 5.4.99.5, chorismate mutase.

Orthologs:
4-amino-4-deoxychorismate mutase (cmlD, papB, K23874)

History:
EC 5.4.99.67 created 2019

References:
Blanc V et al. Identification and analysis of genes from Streptomyces pristinaespiralis encoding enzymes involved in the biosynthesis of the 4-dimethylamino-L-phenylalanine precursor of pristinamycin I. Mol Microbiol 23:191-202 (1997) PMID:9044253
He J et al. The gene cluster for chloramphenicol biosynthesis in Streptomyces venezuelae ISP5230 includes novel shikimate pathway homologues and a monomodular non-ribosomal peptide synthetase gene. Microbiology 147:2817-29 (2001) PMID:11577160
